PIM3 (pim-3 oncogene)
Signalling relations curated in SPIKE. Organism: Homo sapiens.

Interacts with: MDM2 [PMID 19166854]